adenine phosphoribosyltransferase
EC 2.4.2.7
Class: Transferases > Glycosyltransferases > Pentosyltransferases
Systematic name: AMP:diphosphate phospho-D-ribosyltransferase
Also called: AMP pyrophosphorylase; transphosphoribosidase; APRT; AMP-pyrophosphate phosphoribosyltransferase; adenine phosphoribosylpyrophosphate transferase; adenosine phosphoribosyltransferase; adenylate pyrophosphorylase; adenylic pyrophosphorylase

[Reaction]
- AMP + diphosphate = adenine + 5-phospho-alpha-D-ribose 1-diphosphate

[Reactions in KEGG]
- 1-(5'-Phosphoribosyl)-5-amino-4-imidazolecarboxamide + Diphosphate <=> 5-Amino-4-imidazolecarboxyamide + 5-Phospho-alpha-D-ribose 1-diphosphate (R04378)
- AMP + Diphosphate <=> Adenine + 5-Phospho-alpha-D-ribose 1-diphosphate (R00190)

[Substrates]
- AMP; diphosphate

[Products]
- adenine; 5-phospho-alpha-D-ribose 1-diphosphate

[Pathways]
- Purine metabolism (map00230)
- Metabolic pathways (map01100)

[Comment]
- 5-Amino-4-imidazolecarboxamide can replace adenine.

[Orthologs]
- adenine phosphoribosyltransferase (APRT, apt, K00759): human APRT; budding yeast APT2, APT1; Arabidopsis APT1, APT2, APT4, APT3, APT5; E. coli apt

[History]
- EC 2.4.2.7 created 1961

[References]
- FLAKS JG et al. Biosynthesis of the purines. XVI. The synthesis of adenosine 5'-phosphate and 5-amino-4-imidazolecarboxamide ribotide by a nucleotide pyrophosphorylase. J Biol Chem 228:201-13 (1957) PMID:13475309
- KORNBERG A et al. Enzymatic synthesis of purine nucleotides. J Biol Chem 215:417-27 (1955) PMID:14392175
- LUKENS LN and HERRINGTON KA. Enzymic formation of 6-mercaptopurine tibo tide. Biochim Biophys Acta 24:432-3 (1957) PMID:13436452
